Pathway figure: Biosynthesis of medicaol
Paper: Discovery
of Noncanonical Iron and 2-Oxoglutarate
Dependent Enzymes Involved in C–C and C–N Bond Formation
in Biosynthetic Pathways. Yaoyao Shen, et al. ACS Bio Med Chem Au. 2025 Apr 16;5(2). PMC12006828, F16

Caption: Biosynthesis of medicaol. (A) Proposed biosynthetic pathway of medicaol and (B) proposed reaction mechanisms of the Fe/2OG enzyme MtMOS catalyzed reaction
